Pathway figure: Deciphering Spinal Endogenous Dopaminergic Mechanisms That Modulate Micturition Reflexes in Rats with Spinal Cord Injury
Paper: Deciphering Spinal Endogenous Dopaminergic Mechanisms That Modulate Micturition Reflexes in Rats with Spinal Cord Injury. Shaoping Hou, et al. eNeuro. 2021 Jul-Aug;8(4):ENEURO.0157-21.2021. PMC8328273, F11
Text mining of the figure suggests these Mus musculus genes: da, mn, Dr1

Caption: Schematic illustration showing putative DA regulation after SCI of the spinal disynaptic pathway mediating tonic EUS activity during urine storage and the EUS bursting activity during voiding. In the L6/S1 spinal cord, an excitatory interneuron (IN; brown) receives primary bladder-EUS afferent inputs and synapses with an EUS motoneuron (MN; violet) to form a spinal reflex pathway that generates tonic EUS activity. In spinal intact rats, this circuit is modulated by the A11 DAergic diencephalospinal pathway that activates DR1 on INs. After SCI, the descending projection is interrupted and the modulation by DR1 is silenced, while the EUS tonic activity circuit is tonically modulated by a non-DA inhibitory IN (blue) activated by spinal DA neurons (red) via DR1. Blocking DR1 with SCH 23390 eliminates the tonic inhibitory modulation and enhances EUS tonic activity. On the other hand, the EUS MN also generates bursting activity during voiding. One population of excitatory INs is tonically active in response to stimulation by endogenous DA of DR1. Accordingly, blocking DR1 in these neurons with SCH 23390 suppresses bursting. Another population of local INs that express DR2 but are silent because they lack DAergic innervation, also facilitate EUS bursting when activated by quinpirole. Because these receptors are normally silent, selective blockage of these receptors with the DR2 antagonist remoxipride does not alter bursting activity whereas it can block the enhancement of bursting that occurs when quinpirole activates the receptors.
